L-valine biosynthesis in Flavobacterium johnsoniae (strain ATCC 17061 / DSM 2064 / JCM 8514 / BCRC 14874 / CCUG 350202 / NBRC 14942 / NCIMB 11054 / UW101) (Cytophaga johnsonae)

Class: Amino-acid biosynthesis

Sub-pathway: L-valine from pyruvate
Step 2 of 4: Ketol-acid reductoisomerase (NADP(+)), gene ilvC (Fjoh_2860), UniProt A5FFY3, EC 1.1.1.86
  (2R)-2,3-dihydroxy-3-methylbutanoate + NADP(+) = (2S)-2-acetolactate + NADPH + H(+) [RHEA:22068]
  (2R,3R)-2,3-dihydroxy-3-methylpentanoate + NADP(+) = (S)-2-ethyl-2-hydroxy-3-oxobutanoate + NADPH + H(+) [RHEA:13493]
  Cofactors: Mg(2+)
  Evidence for the pathway: by sequence model
